sjd_map (SBML model, repository Nurtal/IDT_SjS_map) (part 2 of 5)

Created with CaSQ 1.4.4

- SOCS2_rna: levels 0-1. https://reactome.org/content/detail/R-HSA-1266695 CaSQ-computed function: STAT5_space_homodimer_phosphorylated
- IRF1_rna: levels 0-1. https://reactome.org/content/detail/R-HSA-877300 CaSQ-computed function: STAT1_space_homodimer_phosphorylated|STAT1STAT2IRF9_complex_nucleus
- IRF5_rna: levels 0-1. https://reactome.org/content/detail/R-HSA-877300 CaSQ-computed function: STAT1_space_homodimer_phosphorylated|STAT1STAT2IRF9_complex_nucleus
- IRF7_rna: levels 0-1. https://reactome.org/content/detail/R-HSA-877300 CaSQ-computed function: STAT1_space_homodimer_phosphorylated|STAT1STAT2IRF9_complex_nucleus
- IRF9_rna: levels 0-1. https://reactome.org/content/detail/R-HSA-877300 CaSQ-computed function: STAT1_space_homodimer_phosphorylated|STAT1STAT2IRF9_complex_nucleus
- IRF1_Cell: levels 0-1; KEGG hsa04668. https://reactome.org/content/detail/R-HSA-877300 CaSQ-computed function: IRF1_rna
- IRF5_Cell: levels 0-1; KEGG hsa04620. https://reactome.org/content/detail/R-HSA-877300 CaSQ-computed function: IRF5_rna
- MHC_Class_1_Activation_phenotype: levels 0-1. CaSQ-computed function: HLAA|HLAB|HLAC|HLAG|HLAH|TLR1TLR2CD14_complex|TLR2TLR6CD36_complex|LPSCD14TL4LY96_complex|IFNA_Secreted_molecules|IFNB1_Secreted_molecules
- IFI30_rna: levels 0-1. https://reactome.org/content/detail/R-HSA-877300 CaSQ-computed function: STAT1_space_homodimer_phosphorylated
- IFI30: levels 0-1. https://reactome.org/content/detail/R-HSA-877300 CaSQ-computed function: IFI30_rna
- STAT1_space_homodimer_empty: levels 0-1. https://reactome.org/content/detail/R-HSA-877300 CaSQ-computed function: STAT1_space_homodimer_phosphorylated&PTPN2_nucleus
- PTPN2_nucleus: levels 0-1. https://reactome.org/content/detail/R-HSA-9833482 CaSQ-computed function: PTPN2_Cell
- HLADRB4_rna: levels 0-1. https://reactome.org/content/detail/R-HSA-877300 CaSQ-computed function: STAT1_space_homodimer_phosphorylated
- HLADRA_rna: levels 0-1. https://reactome.org/content/detail/R-HSA-877300 CaSQ-computed function: STAT1_space_homodimer_phosphorylated
- HLADQA1_rna: levels 0-1. https://reactome.org/content/detail/R-HSA-877300 CaSQ-computed function: STAT1_space_homodimer_phosphorylated
- HLADQA2_rna: levels 0-1. https://reactome.org/content/detail/R-HSA-877300 CaSQ-computed function: STAT1_space_homodimer_phosphorylated
- MHC_Class_2_Activation_phenotype: levels 0-1. CaSQ-computed function: HLADRB4|HLADRA|HLADQA1|HLADQA2|IFNA_Secreted_molecules|IFNG|IFNB1_Secreted_molecules
- NCAM1_rna: levels 0-1. https://reactome.org/content/detail/R-HSA-877300 CaSQ-computed function: STAT1_space_homodimer_phosphorylated
- PML_rna: levels 0-1. https://reactome.org/content/detail/R-HSA-877300 CaSQ-computed function: STAT1_space_homodimer_phosphorylated
- SP100_rna: levels 0-1. https://reactome.org/content/detail/R-HSA-877300 CaSQ-computed function: STAT1_space_homodimer_phosphorylated
- FCGR1A_rna: levels 0-1. https://reactome.org/content/detail/R-HSA-877300 CaSQ-computed function: STAT1_space_homodimer_phosphorylated
- FCGR1BP_rna: levels 0-1. https://reactome.org/content/detail/R-HSA-877300 CaSQ-computed function: STAT1_space_homodimer_phosphorylated
- MT2A_rna: levels 0-1. https://reactome.org/content/detail/R-HSA-877300 CaSQ-computed function: STAT1_space_homodimer_phosphorylated
- GBP4_rna: levels 0-1. https://reactome.org/content/detail/R-HSA-877300 CaSQ-computed function: STAT1_space_homodimer_phosphorylated
- GBP5_rna: levels 0-1. https://reactome.org/content/detail/R-HSA-877300 CaSQ-computed function: STAT1_space_homodimer_phosphorylated
- GBP6_rna: levels 0-1. https://reactome.org/content/detail/R-HSA-877300 CaSQ-computed function: STAT1_space_homodimer_phosphorylated
- GBP3_rna: levels 0-1. https://reactome.org/content/detail/R-HSA-877300 CaSQ-computed function: STAT1_space_homodimer_phosphorylated
- GBP1_rna: levels 0-1. https://reactome.org/content/detail/R-HSA-877300 CaSQ-computed function: STAT1_space_homodimer_phosphorylated
- TRIM5_rna: levels 0-1. https://reactome.org/content/detail/R-HSA-877300 CaSQ-computed function: STAT1_space_homodimer_phosphorylated
- TRIM6_rna: levels 0-1. https://reactome.org/content/detail/R-HSA-877300 CaSQ-computed function: STAT1_space_homodimer_phosphorylated
- TRIM14_rna: levels 0-1. https://reactome.org/content/detail/R-HSA-877300 CaSQ-computed function: STAT1_space_homodimer_phosphorylated
- TRIM22_rna: levels 0-1. https://reactome.org/content/detail/R-HSA-877300 CaSQ-computed function: STAT1_space_homodimer_phosphorylated
- TRIM25_rna: levels 0-1. https://reactome.org/content/detail/R-HSA-877300 CaSQ-computed function: STAT1_space_homodimer_phosphorylated
- TRIM34_rna: levels 0-1. https://reactome.org/content/detail/R-HSA-877300 CaSQ-computed function: STAT1_space_homodimer_phosphorylated
- TRIM5: levels 0-1. https://reactome.org/content/detail/R-HSA-877300 CaSQ-computed function: TRIM5_rna
- TRIM6: levels 0-1. https://reactome.org/content/detail/R-HSA-877300 CaSQ-computed function: TRIM6_rna
- TRIM14: levels 0-1. https://reactome.org/content/detail/R-HSA-877300 CaSQ-computed function: TRIM14_rna
- TRIM21: levels 0-1. CaSQ-computed function: STAT1_space_homodimer_phosphorylated|TLR3dsRNAPolyIC_complex
- TRIM22: levels 0-1. https://reactome.org/content/detail/R-HSA-877300 CaSQ-computed function: TRIM22_rna
- TRIM25: levels 0-1. https://reactome.org/content/detail/R-HSA-877300 CaSQ-computed function: TRIM25_rna
- TRIM34: levels 0-1. https://reactome.org/content/detail/R-HSA-877300 CaSQ-computed function: TRIM34_rna
- TIRAP: levels 0-1. https://reactome.org/content/detail/R-HSA-168898 https://reactome.org/content/detail/R-HSA-937061 CaSQ-computed function: LPSCD14TL4LY96_complex|TLR1TLR2CD14_complex|TLR2TLR6CD36_complex
- EIF2AK2_space_homodimer: levels 0-1. https://reactome.org/content/detail/R-HSA-9833482 CaSQ-computed function: (TARBP2_phosphorylated|ADAR1_space_homodimer|ISG15_Cell_active|LPSCD14TL4LY96_complex)&EIF2AK2|EIF2AK2_space_homodimer
- TARBP2_phosphorylated: levels 0-1; fixed. https://reactome.org/content/detail/R-HSA-9833482 CaSQ-computed function: TARBP2_phosphorylated
- PTPN2_Cell: levels 0-1; fixed. https://reactome.org/content/detail/R-HSA-9833482 CaSQ-computed function: PTPN2_Cell
- PTPN2_phosphorylated: levels 0-1. https://reactome.org/content/detail/R-HSA-9833482 CaSQ-computed function: PTPN2_Cell&EIF2AK2_space_homodimer
- ADAR1_space_homodimer: levels 0-1. https://reactome.org/content/detail/R-HSA-9833482 CaSQ-computed function: ADAR
- MAP2K6_phosphorylated: levels 0-1; KEGG hsa04010. https://reactome.org/content/detail/R-HSA-9833482 https://reactome.org/content/detail/R-HSA-975138 CaSQ-computed function: EIF2AK2_space_homodimer|MAP3K5_phosphorylated|MAP3K7_phosphorylated
- STAT4_space_homodimer_phosphorylated: levels 0-1. CaSQ-computed function: STAT4_phosphorylated
- UBA7: levels 0-1; fixed. https://reactome.org/content/detail/R-HSA-1169408 https://reactome.org/content/detail/R-HSA-936440 CaSQ-computed function: UBA7
- UBE2L6: levels 0-1; fixed. https://reactome.org/content/detail/R-HSA-1169408 CaSQ-computed function: UBE2L6
- ISG15_Cell_active: levels 0-1. https://reactome.org/content/detail/R-HSA-1169408 https://reactome.org/content/detail/R-HSA-936440 https://reactome.org/content/detail/R-HSA-1169408 CaSQ-computed function: (UBE2L6|HERC5)&ISG15_Cell&!UBA7
- HERC5: levels 0-1; fixed. https://reactome.org/content/detail/R-HSA-1169408 CaSQ-computed function: HERC5
- flagellin_simple_molecule: levels 0-1; fixed. https://reactome.org/content/detail/R-HSA-168176 https://reactome.org/content/detail/R-HSA-168898 CaSQ-computed function: flagellin_simple_molecule
- TICAM2: levels 0-1. https://reactome.org/content/detail/R-HSA-168898 CaSQ-computed function: LPSCD14TL4LY96_complex
- MAP2K3_phosphorylated: levels 0-1; KEGG hsa04010. CaSQ-computed function: MAP3K5_phosphorylated|MAP3K7_phosphorylated
- Regulated_Necrosis_phenotype: levels 0-1. https://reactome.org/content/detail/R-HSA-168164 CaSQ-computed function: RIPK3
- FADD_phosphorylated: levels 0-1; KEGG hsa04210. CaSQ-computed function: (TRADD|FASLFASR_complex|TRAILTRAILR_complex|MAVS|RIPK1_Cell_active)&!RIPK3
- Apoptosis_phenotype: levels 0-1; KEGG hsa04115. https://reactome.org/content/detail/R-HSA-168164 https://reactome.org/content/detail/R-HSA-937061 CaSQ-computed function: (CASP3|CASP7|LMNB1)&!GADD45B_rna&!BCL2A1_rna&!BCL2_rna&!BCL2L1_rna&!RRM2_rna&!CDKN1A_rna&!SESN1_rna
- XCR1: levels 0-1; fixed; KEGG hsa04060. https://reactome.org/content/detail/R-HSA-380108 CaSQ-computed function: XCR1
- CXCL6: levels 0-1; fixed; KEGG hsa04060. https://reactome.org/content/detail/R-HSA-380108 CaSQ-computed function: CXCL6
- CXCR2: levels 0-1; fixed; KEGG hsa04060. CaSQ-computed function: CXCR2
- CXCL5: levels 0-1; fixed; KEGG hsa04060. https://reactome.org/content/detail/R-HSA-380108 CaSQ-computed function: CXCL5
- CXCR3: levels 0-1; fixed; KEGG hsa04060. CaSQ-computed function: CXCR3
- CCR7: levels 0-1; fixed; KEGG hsa04060. https://reactome.org/content/detail/R-HSA-380108 CaSQ-computed function: CCR7
- CXCL16: levels 0-1; fixed; KEGG hsa04060. https://reactome.org/content/detail/R-HSA-380108 CaSQ-computed function: CXCL16
- C5a: levels 0-1; fixed. https://reactome.org/content/detail/R-HSA-380108 CaSQ-computed function: C5a
- C3a: levels 0-1; fixed. https://reactome.org/content/detail/R-HSA-380108 CaSQ-computed function: C3a
- CCL20: levels 0-1; fixed; KEGG hsa04060. https://reactome.org/content/detail/R-HSA-380108 CaSQ-computed function: CCL20
- CCL16: levels 0-1; fixed; KEGG hsa04060. https://reactome.org/content/detail/R-HSA-380108 CaSQ-computed function: CCL16
- CX3CL1: levels 0-1; fixed; KEGG hsa04060. https://reactome.org/content/detail/R-HSA-380108 CaSQ-computed function: CX3CL1
- CCL19_Extracellular_ligands: levels 0-1; fixed; KEGG hsa04060. https://reactome.org/content/detail/R-HSA-380108 CaSQ-computed function: CCL19_Extracellular_ligands
- CXCL12_Extracellular_ligands: levels 0-1; fixed; KEGG hsa04060. https://reactome.org/content/detail/R-HSA-380108 CaSQ-computed function: CXCL12_Extracellular_ligands
- FPR2: levels 0-1; fixed; KEGG hsa04060. https://reactome.org/content/detail/R-HSA-380108 CaSQ-computed function: FPR2
- PTK2B: levels 0-1; fixed. CaSQ-computed function: PTK2B
- CD40: levels 0-1; KEGG hsa04060. https://reactome.org/content/detail/R-HSA-5668541 CaSQ-computed function: CD40_rna
- CD40LG: levels 0-1; fixed; KEGG hsa04060. https://reactome.org/content/detail/R-HSA-5668541 CaSQ-computed function: CD40LG
- PLCB: levels 0-1. CaSQ-computed function: XCL1XCL2XCR1_complex|GNAI
- PTEN: levels 0-1; fixed. https://reactome.org/content/detail/R-HSA-983705 CaSQ-computed function: PTEN
- AKT: levels 0-1. https://reactome.org/content/detail/R-HSA-983705 https://reactome.org/content/detail/R-HSA-2730905 CaSQ-computed function: PI345P3_simple_molecule&!PPP2R1A
- TNFSF11: levels 0-1; fixed; KEGG hsa04060. https://reactome.org/content/detail/R-HSA-5668541 CaSQ-computed function: TNFSF11
- TNFRSF1B: levels 0-1; fixed; KEGG hsa04060. https://reactome.org/content/detail/R-HSA-5668541 CaSQ-computed function: TNFRSF1B
- LTA: levels 0-1; fixed; KEGG hsa04060. https://reactome.org/content/detail/R-HSA-5668541 CaSQ-computed function: LTA
- CXCL13: levels 0-1; fixed; KEGG hsa04060. https://reactome.org/content/detail/R-HSA-380108 CaSQ-computed function: CXCL13
- RIGI: levels 0-1. https://reactome.org/content/detail/R-HSA-936440 CaSQ-computed function: (dsRNA_simple_molecule|TRIM25)&!ISG15_Cell&!UBE2L6
- IFIH1: levels 0-1. https://reactome.org/content/detail/R-HSA-936440 CaSQ-computed function: (dsRNA_simple_molecule|TRIM25)&!UBE2L6&!NLRC5
- MAVS: levels 0-1. https://reactome.org/content/detail/R-HSA-936440 CaSQ-computed function: (RIGI|IFIH1)&!NLRX1&!MARCHF8
- IL1R1_rna: levels 0-1. CaSQ-computed function: TLR7ssRNA_complex|CpG_DNATLR9_complex
- CXCL8: levels 0-1. CaSQ-computed function: TLR7ssRNA_complex|CpG_DNATLR9_complex|RELANFKB1_complex|ICOSLGICOS_complex
- IL2RA: levels 0-1. CaSQ-computed function: TLR7ssRNA_complex|CpG_DNATLR9_complex
- IL10: levels 0-1. CaSQ-computed function: TLR7ssRNA_complex|CpG_DNATLR9_complex|AP1_complex
- dsRNA_simple_molecule: levels 0-1. https://reactome.org/content/detail/R-HSA-936440 CaSQ-computed function: dsRNApolyIC_simple_molecule
- BAD: levels 0-1; KEGG hsa04210. CaSQ-computed function: MAPK8910_phosphorylated&!AKT
- CASP3: levels 0-1; KEGG hsa04210. CaSQ-computed function: (BAD|CASP8|SHISA5)&!XIAP_Cell_active&!BIRC2_Cell
- TLR4_rna: levels 0-1. CaSQ-computed function: !MIR145_antisense_rna
- MIR145_antisense_rna: levels 0-1; fixed. CaSQ-computed function: MIR145_antisense_rna
- CD27: levels 0-1; fixed. https://reactome.org/content/detail/R-HSA-5668541 CaSQ-computed function: CD27
- TNFSF15: levels 0-1; fixed; KEGG hsa04060. https://reactome.org/content/detail/R-HSA-5668541 CaSQ-computed function: TNFSF15
- MAP3K14: levels 0-1. CaSQ-computed function: TRAF2TRAF3_complex
- BIRC2_Cell: levels 0-1; KEGG hsa04064. CaSQ-computed function: BIRC2_rna
- TNFSF14: levels 0-1; fixed; KEGG hsa04060. https://reactome.org/content/detail/R-HSA-5668541 CaSQ-computed function: TNFSF14
- LTBR: levels 0-1; fixed; KEGG hsa04060. https://reactome.org/content/detail/R-HSA-5668541 CaSQ-computed function: LTBR
- LTB: levels 0-1; fixed; KEGG hsa04060. https://reactome.org/content/detail/R-HSA-5668541 CaSQ-computed function: LTB
- sialic_acid_simple_molecule: levels 0-1; fixed. CaSQ-computed function: sialic_acid_simple_molecule
- FCGR1A: levels 0-1. https://reactome.org/content/detail/R-HSA-2029481 https://reactome.org/content/detail/R-HSA-2029482 CaSQ-computed function: FCGR1A_rna
- Phagocytosis_phenotype: levels 0-1. https://reactome.org/content/detail/R-HSA-2029482 CaSQ-computed function: AgIgGFCGR1A_complex|AgIgGFCGR2A_complex|AgIgGFCGR3A_complex
- NLRX1: levels 0-1; fixed. https://reactome.org/content/detail/R-HSA-9758274 CaSQ-computed function: NLRX1
- USP18: levels 0-1; fixed. https://reactome.org/content/detail/R-HSA-9758274 CaSQ-computed function: USP18
- NLRC5: levels 0-1; fixed. https://reactome.org/content/detail/R-HSA-936440 https://reactome.org/content/detail/R-HSA-9758274 CaSQ-computed function: NLRC5
- IKBIP: levels 0-1. https://reactome.org/content/detail/R-HSA-9758274 CaSQ-computed function: IKBIP_rna
- IKBIP_rna: levels 0-1. https://reactome.org/content/detail/R-HSA-9758274 CaSQ-computed function: TP53_phosphorylated
- CDKN1A_rna: levels 0-1; KEGG hsa04115. https://reactome.org/content/detail/R-HSA-69895 https://reactome.org/content/detail/R-HSA-69560 CaSQ-computed function: TP53_phosphorylated
- CCL2_Extracellular_ligands: levels 0-1; fixed; KEGG hsa04060. CaSQ-computed function: CCL2_Extracellular_ligands
- CCL5_Extracellular_ligands: levels 0-1; fixed; KEGG hsa04060. CaSQ-computed function: CCL5_Extracellular_ligands
- ICOSLG: levels 0-1; fixed. CaSQ-computed function: ICOSLG
- IL21: levels 0-1. CaSQ-computed function: STAT3_space_homodimer_phosphorylated_nucleus
- IL6: levels 0-1. CaSQ-computed function: LPSCD14TL4LY96_complex|ICOSLGICOS_complex|RELANFKB1_complex
- PTPN6: levels 0-1. CaSQ-computed function: PDL1PD1_complex|CD72|CD8086CTLA4_complex
- CCL11: levels 0-1; fixed; KEGG hsa04060. https://reactome.org/content/detail/R-HSA-380108 CaSQ-computed function: CCL11
- TNF_Extracellular_ligands: levels 0-1; fixed; KEGG hsa04060. https://reactome.org/content/detail/R-HSA-5668541 CaSQ-computed function: TNF_Extracellular_ligands
- PG_simple_molecule: levels 0-1; fixed. https://reactome.org/content/detail/R-HSA-181438 CaSQ-computed function: PG_simple_molecule
- ICAM1_rna: levels 0-1. CaSQ-computed function: LPSCD14TL4LY96_complex|NFKB2RELB_complex|STAT1_space_homodimer_phosphorylated|RELANFKB1_complex
- CD40_rna: levels 0-1; KEGG hsa04620. CaSQ-computed function: TLR1TLR2CD14_complex|TLR2TLR6CD36_complex|LPSCD14TL4LY96_complex|IRF3
- ChemotaxisInfiltration_phenotype: levels 0-1. CaSQ-computed function: IL17A|CCL5_Secreted_molecules|CCL2_Secreted_molecules|NFATC123|IL21|CXCL9_Secreted_molecules|CXCL10_Secreted_molecules|CXCL11_Secreted_molecules|C5aC5AR1_complex|C3aCA3R1_complex|MUC1|CCL13|CCL19_Secreted_molecules|CCL21_Secreted_molecules|CXCL1_Secreted_molecules|CXCL3|CXCL8|IL5|VCAM1|CCL3|CCL4|CXCL12_Secreted_molecules
- IL17A: levels 0-1. CaSQ-computed function: STAT3_space_homodimer_phosphorylated_nucleus|RELANFKB1_complex
- IL23A: levels 0-1. CaSQ-computed function: TLR1TLR2CD14_complex|RELANFKB1_complex|IRF3
- IL12: levels 0-1. CaSQ-computed function: LPSCD14TL4LY96_complex|RELANFKB1_complex
- CCL2_Secreted_molecules: levels 0-1. CaSQ-computed function: LPSCD14TL4LY96_complex|TLR7ssRNA_complex|CpG_DNATLR9_complex
- CCL5_Secreted_molecules: levels 0-1. CaSQ-computed function: LPSCD14TL4LY96_complex|IRF5_nucleus
- TNFSF13B_Secreted_molecules: levels 0-1. CaSQ-computed function: TLR3dsRNAPolyIC_complex|LPSCD14TL4LY96_complex|CpG_DNATLR9_complex|NFKB2RELB_complex
- PRMT5: levels 0-1; fixed. CaSQ-computed function: PRMT5
- TP53_phosphorylated: levels 0-1; KEGG hsa04115. https://reactome.org/content/detail/R-HSA-9833482 CaSQ-computed function: EIF2AK2_space_homodimer&!MDM2_Cell_active
- HNRNPA2B1_rna: levels 0-1. https://reactome.org/content/detail/R-HSA-447115 CaSQ-computed function: STAT4_space_homodimer_phosphorylated
- RPLP0_rna: levels 0-1. https://reactome.org/content/detail/R-HSA-447115 CaSQ-computed function: STAT4_space_homodimer_phosphorylated
- ARF1_rna: levels 0-1. https://reactome.org/content/detail/R-HSA-447115 CaSQ-computed function: STAT4_space_homodimer_phosphorylated
- PSME2_rna: levels 0-1. https://reactome.org/content/detail/R-HSA-447115 CaSQ-computed function: STAT4_space_homodimer_phosphorylated
- LMNB1_rna: levels 0-1. https://reactome.org/content/detail/R-HSA-447115 CaSQ-computed function: STAT4_space_homodimer_phosphorylated
- HNRNPA2B1: levels 0-1. https://reactome.org/content/detail/R-HSA-447115 CaSQ-computed function: HNRNPA2B1_rna
- RPLP0: levels 0-1. https://reactome.org/content/detail/R-HSA-447115 CaSQ-computed function: RPLP0_rna
- ARF1: levels 0-1. https://reactome.org/content/detail/R-HSA-447115 CaSQ-computed function: ARF1_rna
- PSME2: levels 0-1. https://reactome.org/content/detail/R-HSA-447115 CaSQ-computed function: PSME2_rna
- LMNB1: levels 0-1. https://reactome.org/content/detail/R-HSA-447115 CaSQ-computed function: LMNB1_rna
- NFATC123: levels 0-1. https://reactome.org/content/detail/R-HSA-983705 https://reactome.org/content/detail/R-HSA-2871809 CaSQ-computed function: RCAN&!MAPK8910_phosphorylated
- PLCG: levels 0-1. CaSQ-computed function: BTK_phosphorylated|LAT_phosphorylated
- PRKC: levels 0-1. https://reactome.org/content/detail/R-HSA-983705 https://reactome.org/content/detail/R-HSA-2029485 https://reactome.org/content/detail/R-HSA-2871837 CaSQ-computed function: DAG_simple_molecule
- JUN_phosphorylated: levels 0-1; KEGG hsa04662; KEGG hsa04660; KEGG hsa04010. https://reactome.org/content/detail/R-HSA-2871796 CaSQ-computed function: MAPK8910_phosphorylated|MAPK11121314_phosphorylated|MAPK3_phosphorylated
- FOS_phosphorylated: levels 0-1; KEGG hsa04662; KEGG hsa04660; KEGG hsa04010. https://reactome.org/content/detail/R-HSA-2871796 CaSQ-computed function: MAPK8910_phosphorylated|MAPK3_phosphorylated|MAPK11121314_phosphorylated
- CAMKMT: levels 0-1; fixed. CaSQ-computed function: CAMKMT
- TLR10_ligand_simple_molecule: levels 0-1; fixed. https://reactome.org/content/detail/R-HSA-168142 https://reactome.org/content/detail/R-HSA-168898 CaSQ-computed function: TLR10_ligand_simple_molecule
- TNFRSF17: levels 0-1; fixed; KEGG hsa04060. https://reactome.org/content/detail/R-HSA-5668541 CaSQ-computed function: TNFRSF17
- SOCS3_rna: levels 0-1. CaSQ-computed function: STAT1STAT2IRF9_complex_nucleus
- SOCS3: levels 0-1. CaSQ-computed function: SOCS3_rna
- SOCS2: levels 0-1. https://reactome.org/content/detail/R-HSA-1266695 CaSQ-computed function: SOCS1_rna
- IFNG: levels 0-1. https://reactome.org/content/detail/R-HSA-447115 CaSQ-computed function: STAT4_space_homodimer_phosphorylated|CX3CL1CX3CR1_complex|AP1_complex
- TNF_Secreted_molecules: levels 0-1. https://reactome.org/content/detail/R-HSA-5668541 CaSQ-computed function: (ICOSLGICOS_complex|AP1_complex|RELANFKB1_complex)&!MIR181D_antisense_rna
- SRC_phosphorylated: levels 0-1; KEGG hsa04062. CaSQ-computed function: GNAI
- MAP2K1_phosphorylated: levels 0-1; KEGG hsa04662; KEGG hsa04660; KEGG hsa04010. CaSQ-computed function: RAF
- MAPK3_phosphorylated: levels 0-1; KEGG hsa04662; KEGG hsa04660; KEGG hsa04010. CaSQ-computed function: (MAP2K1_phosphorylated|MHC1B2MLILR_complex)&!DUSP5&!DUSP6
- Cell_ProliferationSurvival_phenotype: levels 0-1. CaSQ-computed function: NFATC123|MTORC1_complex|CSF2|RELANFKB1_complex|IL2
- LAT_phosphorylated: levels 0-1; KEGG hsa04660. CaSQ-computed function: LCKZAP70_complex|AllergenIgEFCERI_complex
- CCL25: levels 0-1; fixed; KEGG hsa04060. CaSQ-computed function: CCL25
- SHC1: levels 0-1; KEGG hsa04062. CaSQ-computed function: SRC_phosphorylated|IL21IL21R_complex
- GRB2: levels 0-1; KEGG hsa04662; KEGG hsa04660; KEGG hsa04062. CaSQ-computed function: SHC1|BLNK_phosphorylated|LAT_phosphorylated|FLT3LGFLT3_complex
- SOS2: levels 0-1; KEGG hsa04662; KEGG hsa04660; KEGG hsa04062. CaSQ-computed function: GRB2
- RRAS: levels 0-1; KEGG hsa04662; KEGG hsa04660; KEGG hsa04062. CaSQ-computed function: SOS2
- RAF: levels 0-1; KEGG hsa04662; KEGG hsa04660; KEGG hsa04062. CaSQ-computed function: RRAS
- MAPK8910_phosphorylated: levels 0-1; KEGG hsa04010. CaSQ-computed function: MHC1B2MLILR_complex|MAP2K7_phosphorylated|MAP2K4_phosphorylated|CpG_DNATLR9_complex
- BLNK_phosphorylated: levels 0-1. https://reactome.org/content/detail/R-HSA-983705 https://reactome.org/content/detail/R-HSA-983695 CaSQ-computed function: SYK_phosphorylated
- PTK2: levels 0-1. CaSQ-computed function: VCAMITGA4ITGB1_complex
- FAS: levels 0-1; KEGG hsa04060. https://reactome.org/content/detail/R-HSA-5668541 CaSQ-computed function: FAS_rna
- FASLG: levels 0-1; fixed; KEGG hsa04060. https://reactome.org/content/detail/R-HSA-5668541 CaSQ-computed function: FASLG
- CD279: levels 0-1; fixed. CaSQ-computed function: CD279
- DAXX: levels 0-1. CaSQ-computed function: FASLFASR_complex|TGFTGFBR1_complex
- MAP3K5_phosphorylated: levels 0-1; KEGG hsa04010. CaSQ-computed function: DAXX
- TRADD: levels 0-1; KEGG hsa04668. CaSQ-computed function: TNFTNFR1_complex|TNFSF15TNFRSF25_complex
- TGFB1: levels 0-1; fixed; KEGG hsa04060. CaSQ-computed function: TGFB1
- SMAD4: levels 0-1; fixed. CaSQ-computed function: SMAD4
- SNAI1_rna: levels 0-1. CaSQ-computed function: SMAD2SMAD3SMAD4_complex
- VIM: levels 0-1. CaSQ-computed function: SNAI1
- Fibrosis_phenotype: levels 0-1. CaSQ-computed function: VIM
- SNAI1: levels 0-1. CaSQ-computed function: SNAI1_rna
- CASP7: levels 0-1; KEGG hsa04668; KEGG hsa04210. CaSQ-computed function: CASP8&!XIAP_Cell_active&!BIRC2_Cell
- CASP8: levels 0-1; KEGG hsa04668; KEGG hsa04210. CaSQ-computed function: FADD_phosphorylated&!CFLAR
- IL1: levels 0-1; fixed; KEGG hsa04060. CaSQ-computed function: IL1
- IL1R1: levels 0-1; KEGG hsa04060. CaSQ-computed function: IL1R1_rna
- LAMP3_rna: levels 0-1. CaSQ-computed function: STAT1STAT2IRF9_complex_nucleus
- LAMP3: levels 0-1. CaSQ-computed function: LAMP3_rna
- MUC1: levels 0-1. CaSQ-computed function: !MIR145_antisense_rna
- CD8086_rna: levels 0-1; KEGG hsa04620. CaSQ-computed function: IRF3
- IRF3: levels 0-1. https://reactome.org/content/detail/R-HSA-168164 https://reactome.org/content/detail/R-HSA-937061 https://reactome.org/content/detail/R-HSA-975155 CaSQ-computed function: IKBKETBK1_complex
- CXCL9_Secreted_molecules: levels 0-1; KEGG hsa04060; KEGG hsa04620. CaSQ-computed function: STAT1STAT2IRF9_complex_nucleus
- CXCL10_Secreted_molecules: levels 0-1; KEGG hsa04060; KEGG hsa04620. CaSQ-computed function: STAT1STAT2IRF9_complex_nucleus|STAT1_space_homodimer_phosphorylated
- CXCL11_Secreted_molecules: levels 0-1; KEGG hsa04060; KEGG hsa04620. CaSQ-computed function: STAT1STAT2IRF9_complex_nucleus
- CXCL11_Extracellular_ligands: levels 0-1; fixed; KEGG hsa04060. CaSQ-computed function: CXCL11_Extracellular_ligands
- CXCL10_Extracellular_ligands: levels 0-1; fixed; KEGG hsa04060. CaSQ-computed function: CXCL10_Extracellular_ligands
- CXCL9_Extracellular_ligands: levels 0-1; fixed; KEGG hsa04060. CaSQ-computed function: CXCL9_Extracellular_ligands
- IRF5_nucleus: levels 0-1; KEGG hsa04620. CaSQ-computed function: IRF5_Cell&TRAF6
- IRF1_nucleus: levels 0-1; KEGG hsa04668. CaSQ-computed function: IRF1_Cell
- CD72: levels 0-1; fixed; KEGG hsa04662. CaSQ-computed function: CD72
- PTPRC: levels 0-1; fixed; KEGG hsa04660. CaSQ-computed function: PTPRC
- CTLA4: levels 0-1; fixed; KEGG hsa04662; KEGG hsa04660. CaSQ-computed function: CTLA4
- PPP2R1A: levels 0-1; KEGG hsa04660. CaSQ-computed function: CD8086CTLA4_complex
- IL2: levels 0-1; KEGG hsa04660. CaSQ-computed function: AP1_complex
- IL4: levels 0-1; KEGG hsa04660. CaSQ-computed function: AP1_complex
- IL5: levels 0-1; KEGG hsa04660. CaSQ-computed function: AP1_complex
- CSF2: levels 0-1; KEGG hsa04660. CaSQ-computed function: AP1_complex
- RAC1: levels 0-1. CaSQ-computed function: AllergenIgEFCERI_complex
- MAP2K7_phosphorylated: levels 0-1; KEGG hsa04010. CaSQ-computed function: MAP3K1_phosphorylated|MAP3K7_phosphorylated
- MAP2K4_phosphorylated: levels 0-1; KEGG hsa04010. CaSQ-computed function: AllergenIgEFCERI_complex|MAP3K1_phosphorylated|MAP3K7_phosphorylated
- MAP3K1_phosphorylated: levels 0-1; KEGG hsa04010. CaSQ-computed function: RAC1
- MAPK11121314_phosphorylated: levels 0-1; KEGG hsa04010. CaSQ-computed function: MAP2K6_phosphorylated|MAP2K3_phosphorylated|CpG_DNATLR9_complex
- RIPK1_Cell: levels 0-1. https://reactome.org/content/detail/R-HSA-168898 https://reactome.org/content/detail/R-HSA-937061 CaSQ-computed function: RIPK1_rna
- GNAI: levels 0-1. https://reactome.org/content/detail/R-HSA-380108 CaSQ-computed function: CX3CL1CX3CR1_complex|CXCL6CXCR1_complex|CXCL6CXCR2_complex|CXCL5CXCR2_complex|CXCL91011CXCR3_complex|CXCL12CXCR4_complex|CXCL13CXCR5_complex|CXCL16CXCR6_complex|CCL16CCR1_complex|CCL2CCR2_complex|CCL11CCR3_complex|CCL5CCR5_complex|CCL25CCR9_complex|C3aCA3R1_complex|C5aC5AR1_complex|LXA4CCL23FPR2_complex|CCL19CCRL2_complex|CCL1921CCR7_complex|CCL20CCR6_complex
- BIRC2_rna: levels 0-1; KEGG hsa04064. CaSQ-computed function: RELANFKB1_complex
- CFLAR_rna: levels 0-1; KEGG hsa04064. CaSQ-computed function: RELANFKB1_complex
- XIAP_rna: levels 0-1; KEGG hsa04064. CaSQ-computed function: RELANFKB1_complex
- BCL2L1_rna: levels 0-1; KEGG hsa04064. CaSQ-computed function: RELANFKB1_complex|STAT3_space_homodimer_phosphorylated_nucleus
- BCL2_rna: levels 0-1; KEGG hsa04064. CaSQ-computed function: (RELANFKB1_complex|MTORC1_complex|STAT3_space_homodimer_phosphorylated_nucleus)&!BAD
- BCL2A1_rna: levels 0-1; KEGG hsa04064. CaSQ-computed function: RELANFKB1_complex
- GADD45B_rna: levels 0-1; KEGG hsa04064. CaSQ-computed function: RELANFKB1_complex|TP53_phosphorylated
- NFKBIA_rna: levels 0-1; KEGG hsa04064. CaSQ-computed function: RELANFKB1_complex
- TNFSF10: levels 0-1; fixed; KEGG hsa04210. CaSQ-computed function: TNFSF10
- TNFRSF10AB: levels 0-1; KEGG hsa04210. CaSQ-computed function: TNFRSF10A_rna
- CXCL1_Secreted_molecules: levels 0-1; KEGG hsa04064. CaSQ-computed function: RELANFKB1_complex
- CXCL2: levels 0-1; KEGG hsa04064. CaSQ-computed function: RELANFKB1_complex
- CXCL3: levels 0-1; KEGG hsa04064. CaSQ-computed function: RELANFKB1_complex
- VCAM1: levels 0-1; KEGG hsa04064. CaSQ-computed function: RELANFKB1_complex|STAT1_space_homodimer_phosphorylated
- PTGS2: levels 0-1; KEGG hsa04064. CaSQ-computed function: RELANFKB1_complex
- IL1B: levels 0-1; KEGG hsa04064. CaSQ-computed function: RELANFKB1_complex
- CXCL12_Secreted_molecules: levels 0-1; KEGG hsa04064. CaSQ-computed function: NFKB2RELB_complex